A drug group

## Class
  Other
  DG01529  Topoisomerase inhibitor
  DG01526  Topoisomerase I inhibitor
  Metabolizing enzyme substrate
  DG02970  CES substrate

The drug group described above: Irinotecan
KEGG drug group DG00726

## Members
  D08086  Irinotecan (INN)
  D01061  Irinotecan hydrochloride (USP); Irinotecan hydrochloride hydrate (JP18)  <JP/US>
  D10642  Irinotecan sucrosofate (USAN)

## Comment
  ATC code: L01CE02
